# SMAD3
Organism: Homo sapiens
Identifier: P84022
Protein name: SMAD family member 3

Regulation collected from pathway and interaction resources:
- SMAD4 (SMAD family member 4) activates SMAD3 [BioGRID, Cui2007, HINT, HPRD, HuRI, InnateDB, IntAct, KEGG, Lit-BM-17, MPPI, NetPath, SPIKE, Wang; PMID 12145312, 17020941, 20142324, 22310290, 10092624, 10995777, 12732634, 15350224, 15467747, 17283070, 17591701, 18729074, 19135894, 19917253, 21297662, 21532621, 21597466, 22045334, 24157709, 25502805, 25910212, 26555259, 29997244, 9111321, 9311995, 15231748, 20211142, 21988832, 22442258, 27107012, 29892012, 31515488, 32296183, 35512704, 39243984, 10531362, 10878024, 11114293, 11927552, 12167862, 12419246, 12543979, 12794086, 12917407, 15084259, 15588252, 15761153, 15922743, 19139564, 19768112, 20564330, 23788427, 24382352, 24584437, 25514493, 25609649, 28115363, 9892009, 10942775, 12150994, 16714330, 17469184, 18568018, 18923419, 9679060, 9732876, 16189514]
- SMAD3 (SMAD family member 3) activates SMAD3 [HINT, HPRD, InnateDB, IntAct, Lit-BM-17, MPPI, NetPath, SIGNOR; PMID 10092624, 12154125, 12686552, 15350224, 15527767, 22045334, 29234012, 33510867, 9111321, 9741623, 11707452, 15138260, 18729074, 10037600, 10085140, 10220381, 10485843, 10531362, 10878024, 10890911, 10942775, 11359933, 11438668, 11555647, 11691834, 11804592, 12000714, 12099698, 12150994, 12650946, 12718878, 12917407, 15001984, 15084595, 15888125, 16714330, 17469184, 18568018, 18923419, 9311995, 9679060, 9732876, 9843571, 9865696, 9670020]
- SKI (Ski oncogene) activates (majority of sources) or inhibits SMAD3 [Cui2007, HINT, HPRD, InnateDB, IntAct, Lit-BM-17, NetPath, SIGNOR, SPIKE, SignaLink3, Wang; PMID 10485843, 10575014, 11306568, 12154125, 12732634, 12764135, 12857746, 12874272, 14525983, 17283070, 19032343, 19049980, 10549282, 12426322, 14699069, 17469184, 19875456, 22442258, 25670202, 12793438, 17145710, 21071413, 23331499]
- MAPK1 (Mitogen-activated protein kinase 1) activates (majority of sources) or inhibits SMAD3 [ACSN, HPRD, HPRD-phos, InnateDB, NCI-PID, PhosphoPoint, PhosphoSite, RLIMS-P, SIGNOR, SignaLink3, Wang, dbPTM, iPTMnet, phosphoELM; PMID 10197981, 12193595, 15241418, 16156666, 18775330, 8226933, 8388392, 9604935, 18729074, 14512875, 15520018, 18032789, 19914168, 20736297, 26297431, 26497676, 9380693, 19914161, 18988627, 23331499, 19218245]
- EP300 (Histone acetyltransferase p300) activates (majority of sources) or inhibits SMAD3 [BioGRID, HINT, HPRD, Lit-BM-17, NetPath, SIGNOR, SPIKE, Wang; PMID 15133024, 15345715, 16876108, 10497242, 10575014, 11058129, 15688032, 16109717, 9679056, 9843571, 11134049, 12743039, 15588252, 15623506, 15824515, 17469184, 20564330, 21567395, 16862174, 17074756]
- FKBP1A (Peptidyl-prolyl cis-trans isomerase FKBP1A) inhibits SMAD3 [NCI-PID, Wang; PMID 10615055, 10777621, 11163210, 11278251, 11583628, 12034739, 12151385, 12356868, 12429842, 12717440, 15356634, 9215638, 9335507, 9346908, 9463378, 9679059, 9865696]
- CDK4 (Cyclin-dependent kinase 4) inhibits SMAD3 [ACSN, HPRD, HPRD-phos, Lit-BM-17, NCI-PID, PhosphoPoint, PhosphoSite, REACH, SIGNOR, SPIKE, Sparser, Wang, dbPTM, iPTMnet, phosphoELM; PMID 10197981, 12193595, 15241418, 16156666, 19413330, 20068231, 14512875, 15520018, 25241761, 19920136, 33051597, 34003249, 17099224, 19114991, 16189514]
- CDK2 (Cyclin-dependent kinase 2) inhibits SMAD3 [ACSN, BEL-Large-Corpus, HPRD, HPRD-phos, Lit-BM-17, NCI-PID, PhosphoPoint, PhosphoSite, REACH, SIGNOR, SPIKE, Sparser, Wang, dbPTM, iPTMnet, phosphoELM; PMID 10197981, 12193595, 15241418, 16156666, 19413330, 20068231, 14512875, 15520018, 25241761, 15212693, 17099224, 19114991, 16189514, 19218245]
- TGFBR1 (TGF-beta receptor type-1) activates (majority of sources) or inhibits SMAD3 [BEL-Large-Corpus, Cui2007, HINT, HPRD, KEGG, NetPath, PhosphoPoint, REACH, SIGNOR, SPIKE, SignaLink3, Wang, iPTMnet; PMID 25872870, 36889311, 9311995, 11438668, 8774881, 11792802, 19458083, 24485922, 25714018, 19701891, 15104092, 12957874, 23331499]
- CREBBP (Histone lysine acetyltransferase CREBBP) activates (majority of sources) or inhibits SMAD3 [HINT, HPRD, InnateDB, Lit-BM-17, NetPath, SPIKE, Wang; PMID 10497242, 15750622, 17283070, 33323411, 15467747, 15849193, 15990875, 18003620, 19589780, 9679056, 9679060, 17074756]
- GSK3B (Glycogen synthase kinase-3 beta) activates (majority of sources) or inhibits SMAD3 [BioGRID, REACH, RLIMS-P, SIGNOR, SignaLink3, Sparser, iPTMnet; PMID 21310903, 18172167, 19002158, 19114991, 20599907, 23077590, 24389191, 28756206, 32210029, 33232327, 21071413, 23331499]
- SKIL (Ski-like protein) activates SMAD3 [Cui2007, HINT, HPRD, InnateDB, Lit-BM-17, NetPath, SPIKE, SignaLink3, Wang; PMID 11306568, 12426322, 12764135, 10531062, 15231748, 11691834, 16959829, 17469184, 22442258, 12793438, 21071413, 23331499]
- ZFYVE9 (Zinc finger FYVE domain-containing protein 9) activates SMAD3 [Cui2007, HINT, HPRD, IntAct, Lit-BM-17, NetPath, SIGNOR, SPIKE, Wang; PMID 12154125, 25502805, 33961781, 9865696, 15231748, 31515488, 15356634, 18729074, 26186194, 20515759, 16189514]
- AKT1 (RAC-alpha serine/threonine-protein kinase) activates (majority of sources) or inhibits SMAD3 [HPRD, Lit-BM-17, PhosphoSite, REACH, RLIMS-P, SIGNOR, SPIKE, SignaLink3, Sparser, Wang, iPTMnet; PMID 16362038, 25241761, 26297431, 31115871, 31141910, 15048128, 15104092, 18988627, 21071413, 23331499]
- SMAD2 (SMAD family member 2) activates SMAD3 [Cui2007, HINT, HPRD, InnateDB, IntAct, Lit-BM-17, NetPath, RLIMS-P, SPIKE, Wang; PMID 33961781, 9111321, 9311995, 18729074, 21988832, 12543979, 12700238, 26186194, 15084259, 25878769]
- MAPK3 (Mitogen-activated protein kinase 3) activates (majority of sources) or inhibits SMAD3 [ACSN, NCI-PID, SIGNOR, SignaLink3, iPTMnet; PMID 10197981, 12193595, 15241418, 16156666, 18775330, 8226933, 8388392, 9604935, 23331499]
- TGFB1 (Transforming growth factor beta-1 proprotein) activates SMAD3 [CellTalkDB, REACH, Reactome, Sparser, Wang; PMID 32196115, 21557273, 24075003, 24485922, 24899689, 26297431, 28756206]
- JUN (Transcription factor Jun) inhibits SMAD3 [BioGRID, HINT, HPRD, Lit-BM-17, NetPath, SIGNOR, SPIKE, Wang; PMID 10903323, 10220381, 11306568, 9732876, 21829441, 10871633]
- MAPK14 (Mitogen-activated protein kinase 14) activates SMAD3 [HPRD, HPRD-phos, PhosphoPoint, PhosphoSite, SIGNOR, SPIKE, SignaLink3, Wang, iPTMnet, phosphoELM; PMID 14512875, 10197981, 15241418, 15520018, 16156666, 23331499]
- ERBIN (Erbin) activates SMAD3 [Cui2007, HINT, HPRD, InnateDB, NetPath, SPIKE, SignaLink3, Wang; PMID 12650946, 17591701, 18729074, 18003620, 23331499]
- NEDD4L (E3 ubiquitin-protein ligase NEDD4-like) inhibits SMAD3 [HINT, NetPath, SIGNOR, SPIKE; PMID 19917253, 21685363, 22921829, 24071738, 15496141]
- PML (Protein PML) activates SMAD3 [HPRD, NetPath, SIGNOR, SPIKE, SignaLink3, Wang; PMID 15356634, 16189514, 18988627, 21071413, 23331499]
- RNF111 (E3 ubiquitin-protein ligase Arkadia) activates (majority of sources) or inhibits SMAD3 [HPRD, SIGNOR, SPIKE, SignaLink3, Wang; PMID 14657019, 17341133, 16189514, 18950738, 23331499]
- SMAD7 (SMAD family member 7) activates (majority of sources) or inhibits SMAD3 [Cui2007, Lit-BM-17, SIGNOR, SignaLink3, Wang; PMID 26555259, 9892110, 21071413, 23331499, 9892009]
- SMURF1 (E3 ubiquitin-protein ligase SMURF1) activates SMAD3 [Cui2007, HPRD, Lit-BM-17, SPIKE, SignaLink3, Wang; PMID 15761153, 15221015, 15231748, 10458166, 23331499]
- TRIM33 (E3 ubiquitin-protein ligase TRIM33) activates SMAD3 [HINT, NetPath, SIGNOR, SignaLink3; PMID 19917253, 21597466, 16751102, 18003620, 23331499]
- DVL1 (Segment polarity protein dishevelled homolog DVL-1) activates SMAD3 [Cui2007, HPRD, NetPath, SPIKE, SignaLink3, Wang; PMID 12650946, 15888125, 15955531, 23331499]
- MECOM (Histone-lysine N-methyltransferase MECOM) inhibits SMAD3 [HINT, HPRD, InnateDB, SIGNOR; PMID 15849193, 15897867, 9665135, 23858473]
- NR3C1 (Glucocorticoid receptor) activates SMAD3 [HINT, HPRD, SPIKE, SignaLink3, Wang; PMID 10518526, 12902338, 16189514, 23331499]
- ACVR1B (Activin receptor type-1B) activates SMAD3 [KEGG, SIGNOR, SignaLink3; PMID 14517293, 23331499, 9605406]
- AXIN1 (Axin-1) activates SMAD3 [HPRD, NetPath, SignaLink3; PMID 11438668, 18988627, 23331499]
- HDAC1 (Histone deacetylase 1) inhibits SMAD3 [HINT, InnateDB, Lit-BM-17, Wang; PMID 10575014, 11306568, 19049980]
- KAT2A (Histone acetyltransferase KAT2A) activates SMAD3 [SIGNOR, SignaLink3, Wang; PMID 15009097, 11058129, 23331499]
- MTMR4 (Phosphatidylinositol-3,5-bisphosphate 3-phosphatase MTMR4) activates (majority of sources) or inhibits SMAD3 [CellTalkDB, DEPOD, Reactome, SIGNOR, SignaLink3; PMID 20061380, 20704570, 23331499]
- NODAL (Nodal homolog) acts on SMAD3 [CellTalkDB, REACH, Reactome; PMID 32196115, 19688838, 21557273]
- PIAS3 (E3 SUMO-protein ligase PIAS3) activates SMAD3 [HPRD, SIGNOR, SPIKE, SignaLink3, Wang; PMID 14691252, 16189514, 23331499]
- PIAS4 (E3 SUMO-protein ligase PIAS4) activates (majority of sources) or inhibits SMAD3 [HPRD, Lit-BM-17, SIGNOR, SignaLink3, Wang; PMID 12904571, 12815042, 23331499]
- PPM1A (Protein phosphatase 1A) activates (majority of sources) or inhibits SMAD3 [DEPOD, HPRD, NCI-PID, SIGNOR, SignaLink3, Wang; PMID 16751101, 18988627, 23331499]
- PPP2CA (Serine/threonine-protein phosphatase 2A catalytic subunit alpha isoform) activates (majority of sources) or inhibits SMAD3 [Cui2007, DEPOD, SIGNOR, SignaLink3, Wang; PMID 19951945, 20704570, 23331499]
- RANBP3 (Ran-binding protein 3) activates (majority of sources) or inhibits SMAD3 [SIGNOR, SignaLink3; PMID 19289081, 20704570, 23331499]
- STUB1 (E3 ubiquitin-protein ligase CHIP) inhibits SMAD3 [HINT, HPRD, SIGNOR; PMID 14701756, 32737199, 24613385]
- ACVR1C (Activin receptor type-1C) activates SMAD3 [SignaLink3, Wang; PMID 23331499, 9920806]
- CCNC+CDK8+MED12+MED13+MED13L complex inhibits SMAD3 [SIGNOR; PMID 19914161, 19914168]
- CDK8 (Cyclin-dependent kinase 8) inhibits SMAD3 [HPRD, PhosphoSite, SIGNOR, iPTMnet, phosphoELM; PMID 19914161, 19914168]
- CDK9 (Cyclin-dependent kinase 9) inhibits SMAD3 [HPRD, PhosphoSite, SIGNOR, iPTMnet, phosphoELM; PMID 19914161, 19914168]
- CREB1 (Cyclic AMP-responsive element-binding protein 1) activates SMAD3 [SignaLink3; PMID 16862174, 23331499]
- CREBBP+EP300 complex activates SMAD3 [SIGNOR; PMID 17074756, 9865691]
- DAB2 (Disabled homolog 2) activates SMAD3 [Cui2007, HPRD, NetPath, SPIKE, Wang; PMID 11387212, 16713569]
- EIF4E (Eukaryotic translation initiation factor 4E) activates SMAD3 [SignaLink3; PMID 12150994, 23331499]
- FBXW11 (F-box/WD repeat-containing protein 11) activates SMAD3 [SIGNOR, SignaLink3; PMID 11359933, 23331499]
- KAT2B (Histone acetyltransferase KAT2B) activates SMAD3 [BioGRID, Cui2007, HPRD, NetPath, SIGNOR, SPIKE, Wang; PMID 15994459, 11058129]
- KPNB1 (Importin subunit beta-1) activates SMAD3 [Cui2007, HPRD, NetPath, SIGNOR, SPIKE, Wang; PMID 10846168, 11294908]
- MAPK8 (Mitogen-activated protein kinase 8) activates SMAD3 [HPRD, PhosphoPoint, RLIMS-P, SPIKE, Wang; PMID 10601313, 25714018]
- MYC (Myc proto-oncogene protein) activates (majority of sources) or inhibits SMAD3 [HPRD, Lit-BM-17, NetPath, SIGNOR, SPIKE, SignaLink3, Wang; PMID 11804592, 23331499]
- NUP153 (Nuclear pore complex protein Nup153) activates SMAD3 [Cui2007, HPRD, NetPath, SPIKE, SignaLink3, Wang; PMID 12917407, 23331499]
- NUP214 (Nuclear pore complex protein Nup214) activates SMAD3 [Cui2007, HPRD, NetPath, SIGNOR, SPIKE, SignaLink3, Wang; PMID 12917407, 23331499]
- PJA1 (E3 ubiquitin-protein ligase Praja-1) inhibits SMAD3 [InnateDB, SIGNOR; PMID 18729074, 32127355]
- SMAD6 (SMAD family member 6) activates (majority of sources) or inhibits SMAD3 [SIGNOR, SignaLink3, Wang; PMID 9892110, 23331499]
- STRAP (Serine-threonine kinase receptor-associated protein) inhibits SMAD3 [Cui2007, HPRD, NetPath, SPIKE, Wang; PMID 10757800, 16189514]
- TGFBR2 (TGF-beta receptor type-2) activates SMAD3 [HPRD, PhosphoPoint, SPIKE, Wang; PMID 8774881, 15104092]
- UCHL5 (Ubiquitin carboxyl-terminal hydrolase isozyme L5) activates SMAD3 [BioGRID, SIGNOR; PMID 27604640, 16027725]
- WWTR1 (WW domain-containing transcription regulator protein 1) activates SMAD3 [NetPath, SIGNOR; PMID 18568018, 21084559]
- ACVR2B (Activin receptor type-2B) activates SMAD3 [SIGNOR; PMID 21966641]
- BCAR1 (Breast cancer anti-estrogen resistance protein 1) inhibits SMAD3 [NetPath, SIGNOR; PMID 18321991]
- BRCA2 (Breast cancer type 2 susceptibility protein) activates SMAD3 [HPRD, Wang; PMID 12165866]
- BTRC (F-box/WD repeat-containing protein 1A) inhibits SMAD3 [HPRD, NetPath, SIGNOR, SPIKE, Wang; PMID 11359933]
- BTRC+CUL1+SKP1 complex inhibits SMAD3 [SIGNOR; PMID 11359933]
- CAMK2G (Calcium/calmodulin-dependent protein kinase type II subunit gamma) acts on SMAD3 [HPRD, PhosphoPoint; PMID 11027280]
- CFC1 (Cryptic protein) acts on SMAD3 [CellTalkDB, Reactome; PMID 32196115]
- CREBBP+EP300+KAT2B complex activates SMAD3 [SIGNOR; PMID 15009097]
- CRIPTO (Protein Cripto) acts on SMAD3 [CellTalkDB, Reactome; PMID 32196115]
- CSMD1 (CUB and sushi domain-containing protein 1) activates SMAD3 [SIGNOR; PMID 22538441]
- CSNK1G2 (Casein kinase I isoform gamma-2) inhibits SMAD3 [PhosphoSite, REACH, SIGNOR, SPIKE, iPTMnet; PMID 18794808]
- CTDSP1 (Carboxy-terminal domain RNA polymerase II polypeptide A small phosphatase 1) activates SMAD3 [DEPOD, NCI-PID, SIGNOR, Wang; PMID 17035229]
- CTDSP2 (Carboxy-terminal domain RNA polymerase II polypeptide A small phosphatase 2) activates SMAD3 [DEPOD, NCI-PID, SIGNOR, Wang; PMID 17035229]
- CTDSPL (CTD small phosphatase-like protein) activates SMAD3 [DEPOD, NCI-PID, SIGNOR, Wang; PMID 17035229]
- CUL1 (Cullin-1) inhibits SMAD3 [HPRD, NetPath, SPIKE, Wang; PMID 11359933]
- EID2 (EP300-interacting inhibitor of differentiation 2) inhibits SMAD3 [Cui2007, HPRD, NetPath, SIGNOR, SPIKE, Wang; PMID 14612439]
- GDF1 (Embryonic growth/differentiation factor 1) acts on SMAD3 [CellTalkDB, Reactome; PMID 32196115]
- GREB1 (Protein GREB1) inhibits SMAD3 [SIGNOR; PMID 31462641]
- INHBA (Inhibin beta A chain) acts on SMAD3 [CellTalkDB, Reactome; PMID 32196115]
- INHBB (Inhibin beta B chain) acts on SMAD3 [CellTalkDB, Reactome; PMID 32196115]
- MAP3K7 (Mitogen-activated protein kinase kinase kinase 7) inhibits SMAD3 [HPRD, PhosphoPoint, PhosphoSite, Wang, iPTMnet, phosphoELM; PMID 9380693]
- MAPK9 (Mitogen-activated protein kinase 9) acts on SMAD3 [HPRD, PhosphoPoint; PMID 15326485]
- NLK (Serine/threonine-protein kinase NLK) acts on SMAD3 [PhosphoSite, Sparser; PMID 33676893]
- PPP2CB (Serine/threonine-protein phosphatase 2A catalytic subunit beta isoform) acts on SMAD3 [DEPOD; PMID 19951945]
- RBX1 (E3 ubiquitin-protein ligase RBX1) activates SMAD3 [Cui2007, HPRD, Lit-BM-17, NetPath, SPIKE, Wang; PMID 11359933]
- SRC (Proto-oncogene tyrosine-protein kinase Src) activates SMAD3 [SIGNOR; PMID 28943431]
- TUBB (Tubulin beta chain) inhibits SMAD3 [SIGNOR; PMID 17429065]
- WEE1 (Wee1-like protein kinase) acts on SMAD3 [HPRD, PhosphoPoint; PMID 15761153]
- Signalling regulators without a cited paper, each activates SMAD3: ACVR1, BMPR1B, BTK, CAMK1D, CDK18, CDK5, CITED1, DYRK1B, JAK2, MSTN, NCOA1, NEK8, PAK1, RPS6KA2, TGFB2, TGFB3 [Wang]; ACVR1B+ACVR2A, ACVR1B+ACVR2B, ACVR1C+ACVR2A, ACVR1C+ACVR2B, TGFBR1+TGFBR2 [KEGG-MEDICUS]; CD44, E2F1, KAT7, POFUT1, SMO [Cui2007, Wang]; SKP1 [Cui2007]
- Signalling regulators without a cited paper, each inhibits SMAD3: CBX5, FGF11, HDAC10, HDAC11, HDAC2, HDAC3, HDAC4, HDAC5, HDAC6, HDAC7, HDAC8, HDAC9, HR, HSPA8, INTS3, INTS6, KDM5C, MBD2, MMS19, NCOR1, NR0B2, NRIP1, POLR2B, POLR2C, POLR2J, RAP2A, RBBP4, RBBP7, SAP18, SAP30, SIN3A, SIN3B, SNIP1, ZNF217 [Wang]
- Signalling regulators without a cited paper, each acts on SMAD3: MAP2K3 [PhosphoPoint]; MELK [iPTMnet]; OXSR1 [PhosphoSite]; RPS27A, UBA52, UBB, UBC [Reactome]
- AR (Androgen receptor) represses transcription of SMAD3 [ExTRI, HTRIdb, NTNU.Curated, RegNetwork, TRED, DoRothEA confidence D; PMID 20739403, 20610535]
- ARID1A (AT-rich interactive domain-containing protein 1A) induces transcription of SMAD3 [TRRUST; PMID 21900401]
- FOXP3 (Forkhead box protein P3) regulates transcription of SMAD3 [HTRIdb; PMID 20554955]
- KLF10 (Krueppel-like factor 10) induces transcription of SMAD3 [ExTRI, NTNU.Curated; PMID 12244575]
- NR0B2 (Nuclear receptor subfamily 0 group B member 2) represses transcription of SMAD3 [ExTRI, GEREDB, NTNU.Curated; PMID 17074765]
- RARA (Retinoic acid receptor alpha) induces transcription of SMAD3 [HTRI, HTRIdb, ReMap, DoRothEA confidence B; PMID 21310893]
- SMAD7 (SMAD family member 7) represses transcription of SMAD3 [SIGNOR; PMID 30017632]
- SP1 (Transcription factor Sp1) induces transcription of SMAD3 [ExTRI, NTNU.Curated, ReMap, RegNetwork, TRED, DoRothEA confidence B; PMID 20739403]
- TP53 (Cellular tumor antigen p53) induces transcription of SMAD3 [JASPAR, ReMap, TRRUST, DoRothEA confidence B; PMID 21900401]
- TRIB3 (Tribbles homolog 3) induces transcription of SMAD3 [TRRUST; PMID 21896644]
- WT1 (Wilms tumor protein) induces transcription of SMAD3 [ExTRI, HOCOMOCO, NTNU.Curated, TRRUST, DoRothEA confidence A; PMID 20842112]
- WWTR1 (WW domain-containing transcription regulator protein 1) induces transcription of SMAD3 [SIGNOR, TRRUST; PMID 22470139]
- Transcription factors without a cited paper, each regulates transcription of SMAD3: CEBPB, PPARG [ReMap, RegNetwork, TRED, DoRothEA confidence B]; MYC [JASPAR, ReMap, RegNetwork, TRED, DoRothEA confidence B]
- hsa-miR-142-5p targets the mRNA of SMAD3 [miRTarBase; PMID 26572508, 27683030, 34486400]
- hsa-miR-145 targets the mRNA of SMAD3 [miRTarBase; PMID 23632450, 24873879, 33637048]
- hsa-miR-145-3p targets the mRNA of SMAD3 [miRTarBase; PMID 25704091, 33637048]
- hsa-miR-122a;hsa-miR-122 targets the mRNA of SMAD3 [miRTarBase; PMID 36982775]
- hsa-miR-1255b-5p targets the mRNA of SMAD3 [miRTarBase; PMID 32679610]
- hsa-miR-17-5p targets the mRNA of SMAD3 [miRTarBase; PMID 31558704]
- hsa-miR-182* targets the mRNA of SMAD3 [miRTarBase; PMID 32067333]
- hsa-miR-18a-5p targets the mRNA of SMAD3 [miRTarBase; PMID 23249750]
- hsa-miR-193b-3p targets the mRNA of SMAD3 [miRTarBase; PMID 24496888]
- hsa-miR-195-3p targets the mRNA of SMAD3 [miRTarBase; PMID 33363213]
- hsa-miR-199a-5p targets the mRNA of SMAD3 [miRTarBase; PMID 27038547]
- hsa-miR-200a-3p targets the mRNA of SMAD3 [miRTarBase; PMID 22020340]
- hsa-miR-216b-5p targets the mRNA of SMAD3 [miRTarBase; PMID 32668597]
- hsa-miR-27a targets the mRNA of SMAD3 [miRTarBase; PMID 31452017]
- hsa-miR-29b targets the mRNA of SMAD3 [miRTarBase; PMID 33763150]
- hsa-miR-32-5p targets the mRNA of SMAD3 [miRTarBase; PMID 33758603]
- hsa-miR-323;hsa-miR-323-3p targets the mRNA of SMAD3 [miRTarBase; PMID 26908446]
- hsa-miR-346 targets the mRNA of SMAD3 [miRTarBase; PMID 33520980]
- hsa-miR-411 targets the mRNA of SMAD3 [miRTarBase; PMID 34169675]
- hsa-miR-486-3p targets the mRNA of SMAD3 [miRTarBase; PMID 34080770]
- hsa-miR-491 targets the mRNA of SMAD3 [miRTarBase; PMID 25196641]
- hsa-miR-497-3p targets the mRNA of SMAD3 [miRTarBase; PMID 33363213]
- hsa-miR-501-5p targets the mRNA of SMAD3 [miRTarBase; PMID 33968296]
- hsa-miR-665 targets the mRNA of SMAD3 [miRTarBase; PMID 34196584]
- hsa-miR-708 targets the mRNA of SMAD3 [miRTarBase; PMID 26932538]
- hsa-miR-92b-3p targets the mRNA of SMAD3 [miRTarBase; PMID 23892108]
- Small molecules without a cited paper, each acts on SMAD3: 24821094, 3062316, 31703, 4212, 5291, 5743, 5978, 657181, 657237, 9444 [CancerDrugsDB]
- Dephosphorylation at Thr8 by CTDSP1 [DEPOD; PMID 17035229]; CTDSP2 [DEPOD; PMID 17035229]; CTDSPL [DEPOD; PMID 17035229]
- Phosphorylation at Thr8 by CDK4 [HPRD, KEA, NCI-PID, PhosphoSite, REACH, SIGNOR, dbPTM, phosphoELM; PMID 15241418, 19413330, 20068231, 15520018, 17099224, 19114991]; CDK2 [HPRD, KEA, NCI-PID, PhosphoSite, REACH, SIGNOR, dbPTM, phosphoELM; PMID 15241418, 19413330, 20068231, 15520018, 17099224, 19114991]
- Acetylation at Lys19 by EP300 [SIGNOR; PMID 17074756]; CREBBP [SIGNOR; PMID 17074756]
- Phosphorylation at Thr66 by GSK3B [REACH, RLIMS-P, SIGNOR, Sparser; PMID 18172167, 19114991, 20599907, 24389191, 28756206, 32210029]
- Phosphorylation at Thr179 by CDK2 [BEL-Large-Corpus, HPRD, KEA, NCI-PID, PhosphoSite, SIGNOR, Sparser, dbPTM, phosphoELM; PMID 15241418, 10197981, 15520018, 16156666, 15212693, 17099224, 19114991, 19218245]; CDK4 [HPRD, KEA, NCI-PID, PhosphoSite, SIGNOR, Sparser, phosphoELM; PMID 15241418, 10197981, 15520018, 16156666, 17099224, 19114991]; MAPK1 [HPRD, KEA, NCI-PID, PhosphoSite, SIGNOR, phosphoELM; PMID 10197981, 16156666, 15241418, 15520018]; AKT1 [PhosphoSite, REACH, RLIMS-P, Sparser; PMID 26297431, 31115871, 31141910]; CDK9 [HPRD, PhosphoSite, SIGNOR, phosphoELM; PMID 19914161]; CDK8 [HPRD, PhosphoSite, SIGNOR, phosphoELM; PMID 19914161]; MED13 [SIGNOR; PMID 19914161]; MED13L [SIGNOR; PMID 19914161]; MED12 [SIGNOR; PMID 19914161]; CCNC [SIGNOR; PMID 19914161]; OXSR1 [PhosphoSite]
- Dephosphorylation at Ser204 by CTDSP1 [DEPOD, SIGNOR; PMID 17035229]; CTDSP2 [DEPOD, SIGNOR; PMID 17035229]; CTDSPL [DEPOD, SIGNOR; PMID 17035229]
- Phosphorylation at Ser204 by MAPK1 [HPRD, KEA, NCI-PID, PhosphoSite, RLIMS-P, SIGNOR, dbPTM, phosphoELM; PMID 10197981, 16156666, 15241418, 15520018, 19914161, 19914168, 19218245]; CDK4 [HPRD, KEA, PhosphoSite, SIGNOR, phosphoELM; PMID 10197981, 15241418, 15520018, 16156666]; CDK2 [HPRD, KEA, PhosphoSite, SIGNOR, phosphoELM; PMID 10197981, 15241418, 15520018, 16156666]; CTDSP1 [NCI-PID, SIGNOR; PMID 17035229]; MAPK14 [SIGNOR; PMID 15520018]; CTDSP2 [NCI-PID, SIGNOR; PMID 17035229]; CTDSPL [NCI-PID, SIGNOR; PMID 17035229]; MELK [PhosphoSite]
- Dephosphorylation at Ser208 by CTDSP1 [DEPOD, SIGNOR; PMID 17035229]; CTDSP2 [DEPOD, SIGNOR; PMID 17035229]; CTDSPL [DEPOD, SIGNOR; PMID 17035229]
- Phosphorylation at Ser208 by MAPK1 [HPRD, KEA, NCI-PID, PhosphoSite, SIGNOR, dbPTM, phosphoELM; PMID 10197981, 16156666, 14512875, 15241418, 15520018, 19914161, 19218245]; CDK4 [HPRD, KEA, PhosphoSite, SIGNOR, phosphoELM; PMID 10197981, 14512875, 15241418, 15520018, 16156666]; CDK2 [HPRD, KEA, PhosphoSite, SIGNOR, phosphoELM; PMID 10197981, 14512875, 15241418, 15520018, 16156666]; MAPK14 [HPRD, KEA, PhosphoSite, SIGNOR, phosphoELM; PMID 14512875, 10197981, 15241418, 15520018, 16156666]; CTDSP1 [NCI-PID, SIGNOR; PMID 17035229]; CDK9 [HPRD, PhosphoSite, SIGNOR, phosphoELM; PMID 19914161]; CDK8 [HPRD, PhosphoSite, SIGNOR, phosphoELM; PMID 19914161]; CTDSP2 [NCI-PID, SIGNOR; PMID 17035229]; MED13 [HPRD, PhosphoSite, SIGNOR, phosphoELM; PMID 19914161]; MED13L [HPRD, PhosphoSite, SIGNOR, phosphoELM; PMID 19914161]; MED12 [HPRD, PhosphoSite, SIGNOR, phosphoELM; PMID 19914161]; CCNC [HPRD, PhosphoSite, SIGNOR, phosphoELM; PMID 19914161]; CTDSPL [NCI-PID, SIGNOR; PMID 17035229]; NLK [PhosphoSite, Sparser; PMID 33676893]
- Dephosphorylation at Ser213 by CTDSP1 [DEPOD, SIGNOR; PMID 17035229]; CTDSP2 [DEPOD, SIGNOR; PMID 17035229]; CTDSPL [DEPOD, SIGNOR; PMID 17035229]
- Phosphorylation at Ser213 by CDK2 [BEL-Large-Corpus, HPRD, KEA, NCI-PID, PhosphoSite, SIGNOR, dbPTM, phosphoELM; PMID 15241418, 10197981, 14512875, 15520018, 15212693, 19114991]; MAPK1 [HPRD, KEA, NCI-PID, PhosphoSite, SIGNOR, phosphoELM; PMID 10197981, 14512875, 15241418, 15520018, 19914161, 19914168]; CDK4 [HPRD, KEA, NCI-PID, PhosphoSite, SIGNOR, dbPTM, phosphoELM; PMID 15241418, 10197981, 14512875, 15520018, 19114991]; MAPK14 [HPRD, KEA, PhosphoSite, phosphoELM; PMID 14512875, 10197981, 15241418, 15520018]; CDK9 [HPRD, PhosphoSite, SIGNOR, phosphoELM; PMID 19914161, 19914168]; CDK8 [HPRD, PhosphoSite, SIGNOR, phosphoELM; PMID 19914161, 19914168]; MED13 [SIGNOR; PMID 19914161, 19914168]; MED13L [SIGNOR; PMID 19914161, 19914168]; MED12 [SIGNOR; PMID 19914161, 19914168]; CCNC [SIGNOR; PMID 19914161, 19914168]; CTDSP1 [NCI-PID, SIGNOR; PMID 17035229]; CTDSP2 [NCI-PID, SIGNOR; PMID 17035229]; CTDSPL [NCI-PID, SIGNOR; PMID 17035229]
- Acetylation at Lys378 by EP300 [SIGNOR; PMID 16862174]
- Phosphorylation at Ser418 by CSNK1G2 [PhosphoSite, REACH, SIGNOR; PMID 18794808]
- Phosphorylation at Ser422 by MAP3K7 [HPRD, KEA, PhosphoSite, phosphoELM; PMID 9380693]
- Phosphorylation at Ser423 by TGFBR1 [BEL-Large-Corpus, REACH, SIGNOR; PMID 11792802, 19458083, 25714018]; MAP3K7 [HPRD, KEA, PhosphoSite, phosphoELM; PMID 9380693]
- Phosphorylation at Ser425 by TGFBR1 [BEL-Large-Corpus, REACH, SIGNOR; PMID 11792802, 19458083, 25714018]; MAP3K7 [HPRD, KEA, PhosphoSite, phosphoELM; PMID 9380693]
- Binding partners, no direction known: ACTB [HPRD, SPIKE; PMID 15527767, 17145710]; ANAPC10 [HPRD, SPIKE; PMID 15144564, 16189514]; ANK3 [HPRD, SPIKE; PMID 15231748]; APC [Cui2007, Wang]; APP [HINT, InnateDB; PMID 21832049]; ATF2 [HPRD, InnateDB, Lit-BM-17, NetPath, SPIKE, Wang; PMID 10085140]; ATF3 [Cui2007, HPRD, NetPath, SPIKE, Wang; PMID 12718878, 16189514]; AXIN2 [Cui2007, HPRD, NetPath, Wang; PMID 11438668]; BAG4 [Cui2007, Wang]; BLZF1 [HINT, HuRI, IntAct; PMID 25910212, 25416956, 32296183]; BPTF [SPIKE; PMID 18974875]; CAMK2A [Cui2007, Wang]; CCDC33 [HINT, HuRI, IntAct; PMID 25910212, 31515488]; CDC16 [Cui2007, HPRD, NetPath, SPIKE, Wang; PMID 11691834]; CDC27 [Cui2007, HPRD, NetPath, SPIKE, Wang; PMID 11691834, 16189514]; CFDP1 [HPRD, SPIKE; PMID 15231748, 16189514]; CHRD [InnateDB, Lit-BM-17; PMID 21988832]; COL17A1 [Cui2007, Wang]; CSH2 [HPRD, SPIKE; PMID 15231748, 16189514]; CTCF [Cui2007, HPRD, NetPath, Wang; PMID 12099698]; CTNNB1 [BioGRID, HPRD, NetPath, SPIKE, Wang; PMID 22241478, 12000714]; CXXC5 [HPRD, SPIKE; PMID 15231748, 16189514]; CYP11A1 [HPRD, SPIKE; PMID 15231748, 16189514]; DACH1 [HPRD, SPIKE; PMID 14525983, 17145710]; DDX5 [HINT, HPRD, NetPath, SPIKE; PMID 15464984, 18548003, 19917253]; DLG1 [Cui2007, Wang]; EBI3 [HPRD, SPIKE; PMID 15231748, 16189514]; EEF1A1 [Cui2007, Wang]; EIF4ENIF1 [HPRD, SPIKE; PMID 14651998, 16713569]; EPAS1 [BioGRID, HPRD, Lit-BM-17, SPIKE; PMID 21057546, 15231748, 25241761, 16189514]
- Binding partners, no direction known: EPB41 [HPRD, SPIKE; PMID 15527767]; EPS8 [Cui2007, Wang]; ETS1 [HPRD, NetPath, SPIKE, Wang; PMID 11590145, 15001984]; FLNA [HPRD, SPIKE; PMID 15231748]; FOS [HPRD, Lit-BM-17, NetPath, SPIKE, Wang; PMID 9732876, 21829441]; FOSB [NetPath, Wang; PMID 10942775]; FOXG1 [HPRD, Wang; PMID 11387330]; FOXH1 [Cui2007, HINT, HPRD, HuRI, IntAct, NetPath, SPIKE, Wang; PMID 15084259, 15750622, 21828274, 9858566, 32296183]; FOXO3 [BioGRID, HINT, HPRD, IntAct, NetPath, SPIKE, Wang; PMID 24920680, 15084259, 21532621]; FOXO4 [HPRD, NetPath, SPIKE, Wang; PMID 15084259]; FZD2 [Cui2007, Wang]; GGA1 [HPRD, SPIKE; PMID 15231748]; GMEB1 [HPRD, SPIKE; PMID 15231748, 16189514]; GRIP1 [Cui2007, Wang]; GTF2IRD1 [HPRD, SPIKE; PMID 15527767]; HEYL [HPRD, SPIKE; PMID 15231748, 16189514]; HGS [Cui2007, HPRD, NetPath, Wang; PMID 11094085]; HIF1A [HINT, InnateDB, Wang; PMID 11486006, 12228247, 14741200, 28471448]; HIVEP1 [HPRD, Lit-BM-17, SPIKE; PMID 15231748, 21988832, 16713569]; HNF4A [Cui2007, HPRD, NetPath, SPIKE, Wang; PMID 10995777, 12631740]; IL37 [HINT, HPRD, InnateDB, SPIKE; PMID 15527767, 20935647]; INPPL1 [Cui2007, Wang]; IRF7 [InnateDB, Wang; PMID 14729983]; JAG1 [Cui2007, Wang]; JPH3 [HINT, HPRD, SPIKE; PMID 15527767]; JUNB [HPRD, Lit-BM-17, NetPath, SPIKE, Wang; PMID 10903323, 10220381, 16189514]; JUND [HPRD, NetPath, SPIKE, Wang; PMID 10220381, 10942775]; KDM2A [HPRD, SPIKE; PMID 15231748]; KRT10 [HPRD, SPIKE; PMID 15527767, 17145710]; KRT2 [HPRD, SPIKE; PMID 15527767]
- Binding partners, no direction known: LEMD3 [HINT, InnateDB; PMID 19917253, 33961781, 18729074]; LMNA [HPRD, SPIKE; PMID 15527767]; MBD1 [HPRD, SPIKE; PMID 15231748, 16713569]; MCM3AP [HPRD, SPIKE; PMID 15231748]; MED15 [HPRD, SPIKE; PMID 12167862]; MEN1 [HPRD, SPIKE; PMID 11274402, 16189514, 16997566]; MEOX2 [HINT, IntAct; PMID 25910212, 25416956]; MTF2 [HPRD, SPIKE; PMID 15231748, 16189514]; MYD88 [InnateDB, Lit-BM-17; PMID 21988832]; MYO5B [HPRD, SPIKE; PMID 15527767]; NCOA2 [Cui2007, Wang]; NCOA6 [HPRD, SPIKE; PMID 15231748]; NEDD4 [HINT, HuRI; PMID 21685363, 37219487]; NEDD9 [HINT, HPRD, Lit-BM-17; PMID 11118211, 15051726, 15144564, 22609948]; NFYC [HPRD, NetPath, SPIKE, Wang; PMID 12023901]; NOTCH4 [HPRD, InnateDB; PMID 16007227]; PAEP [HPRD, SPIKE; PMID 15527767, 17145710]; PAPPA [HPRD, SPIKE; PMID 15231748]; PARD3 [Cui2007, HPRD, NetPath, SPIKE, Wang; PMID 12650946]; PAX2 [Cui2007, Wang]; PCDH1 [HPRD, SPIKE; PMID 15231748, 16189514]; PIN1 [HINT, InnateDB, LMPID, Lit-BM-17; PMID 19122240, 19920136, 21685363, 21988832]; PLAG1 [HPRD, SPIKE; PMID 15231748]; PLAGL1 [HPRD, SPIKE; PMID 15231748]; PPP1R12C [InnateDB, Lit-BM-17; PMID 21988832]; PPP2R1A [HPRD, SPIKE; PMID 15231748, 16189514]; PRDM16 [HINT, InnateDB; PMID 19049980, 20661427]; PRDM4 [HPRD, SPIKE; PMID 15231748, 16189514]; PRKAR1B [Cui2007, HPRD, NetPath, SPIKE, Wang; PMID 14966294]; PRKAR2A [HPRD, NetPath, SPIKE, Wang; PMID 14966294]
- Binding partners, no direction known: PRTN3 [HPRD, SPIKE; PMID 15527767, 17145710]; PSMD11 [HPRD, SPIKE; PMID 15231748]; RANBP9 [HPRD, SPIKE; PMID 15231748]; RCHY1 [Cui2007, Wang]; RNF31 [InnateDB, Lit-BM-17; PMID 21988832]; RPLP0 [HPRD, SPIKE; PMID 15231748, 16189514]; RUNX1 [NetPath, Wang; PMID 10531362]; RUNX3 [BioGRID, HPRD, NetPath, Wang; PMID 27497248, 15138260, 10531362]; SAP130 [HPRD, SPIKE; PMID 15231748]; SETD2 [InnateDB, Lit-BM-17; PMID 21988832]; SF3A1 [HPRD, SPIKE; PMID 15527767]; SMAD1 [HINT, HPRD, InnateDB, Lit-BM-17; PMID 9111321, 15761153, 18729074]; SMAD9 [HINT, HPRD; PMID 33961781, 15231748]; SMURF2 [HINT, HPRD, HuRI, InnateDB, IntAct, Lit-BM-17; PMID 11016919, 11158580, 11389444, 22045334, 18729074, 32296183, 15221015, 19122240, 23973329, 27447855]; SNRNP70 [HPRD, SPIKE; PMID 15231748]; SNW1 [Cui2007, HPRD, IntAct, Lit-BM-17, NetPath, SPIKE, Wang; PMID 11278756, 18729074]; SP1 [ACSN, BioGRID, Cui2007, HPRD, NetPath, SPIKE, Wang; PMID 11013220, 11432852, 10878024, 11114293, 16714330]; SPTBN1 [HPRD, NetPath, SPIKE, Wang; PMID 12543979]; SQSTM1 [HPRD, InnateDB, Lit-BM-17; PMID 15761153, 21988832]; SREBF2 [HPRD, SPIKE; PMID 15527767, 17145710]; SRY [HPRD, SPIKE; PMID 15527767, 17145710]; ST6GALNAC2 [HPRD, SPIKE; PMID 15231748]; TFE3 [HINT, HPRD, Wang; PMID 10557285, 12551947, 10973944]; TGM2 [HPRD, SPIKE; PMID 15231748, 16189514]; TLE5 [HINT, InnateDB, IntAct; PMID 25910212, 25416956, 31515488]; TMED1 [HPRD, SPIKE; PMID 15231748, 16189514]; TOB1 [HPRD, SPIKE; PMID 11163184, 16189514]; TP53 [HPRD, NetPath; PMID 12732139]; TP73 [HPRD, NetPath; PMID 12732139]; TPM3 [HPRD, SPIKE; PMID 15527767]
- Binding partners, no direction known: TSC22D4 [InnateDB, Lit-BM-17; PMID 21988832]; USP7 [HINT, InnateDB, Lit-BM-17; PMID 34580281, 18729074, 21988832]; VDR [Cui2007, HINT, HPRD, Lit-BM-17, NetPath, Wang; PMID 10037600, 11278756]; VIM [HPRD, SPIKE; PMID 15527767]; VSIR [HPRD, SPIKE; PMID 15231748]; WWP1 [HINT, HuRI, InnateDB, IntAct; PMID 15946939, 25910212, 25416956, 32296183]; WWP2 [HINT, InnateDB, IntAct; PMID 21258410, 23938591, 25910212, 18729074]; XPO4 [NetPath, SPIKE; PMID 16449645]; XRCC6 [HPRD, SPIKE; PMID 15231748, 16189514]; ZBTB16 [HPRD, SPIKE; PMID 15231748, 16189514]; ZC3H12A [InnateDB, Lit-BM-17; PMID 21988832]; ZDHHC4 [HPRD, SPIKE; PMID 15527767]; ZNF329 [HPRD, SPIKE; PMID 15231748]; ZNF83 [HPRD, SPIKE; PMID 15231748]

Intercellular roles and location: intracellular
SIGNOR pathways: Adipogenesis; COVID-19 Causal Network; Cell cycle: G1/S phase transition; Cell cycle: G2/M phase transition; Colorectal Carcinoma; Fibrosis; GPCR_CRC; GPCR_HCC; Hepatocellular Tumor; Multiple sclerosis; Pancreatic ductal adenocarcinoma (PDA); SAPK/JNK Signaling; SARS-CoV FIBROSIS; TGF-beta Signaling; Thyroid Hormone Metabolism; myCAF signaling in PDAC
NetPath pathways: Advanced glycation end-products (AGE/RAGE); Alpha6 Beta4 Integrin; Androgen receptor (AR); Epidermal growth factor receptor (EGFR); Inhibitor of differentiation (ID); Notch; Oncostatin-M (OSM); Transforming growth factor beta (TGF-beta) receptor; Tumor necrosis factor (TNF) alpha
SignaLink pathways: Nuclear hormone receptor; Receptor tyrosine kinase; TGF; WNT